Neutrophil precursors from the bone marrow
Organism: Homo sapiens
Source: UniProt tissue, tissue

Members (2):
- CPNE2, CPNE3